Hypothetic model on how the pro-inflammatory CNF1 activity can be connected to cancer
The Rho-activating CNF1 toxin from pathogenic E. coli: A risk factor for human cancer development?. Sara Travaglione, et al. Infect Agent Cancer. 2008;3:4-4. PMC2323363, F2

Hypothetic model on how the pro-inflammatory CNF1 activity can be connected to cancer. CNF1-dependent Rho activation stimulates NF-κB nuclear translocation and trans-activation, through the classical Akt/IKK-mediated pathway. NF-κB induces the transcription of genes coding for proteins involved in inflammation and apoptosis, that is the pro-inflammatory molecules IL-6, IL-8, TNF-α and Cox-2, and anti-apoptotic factors, such as Bcl-2. This last also causes elongation and enrichment of the mitochondrial network, an aspect somehow linked to transformation. On the other hand, by mean of its activity on the actin cytoskeleton organization, CNF1 is able to provoke cell junctions disruption and to strongly enhance cellular motility, a phenomenon strictly linked to invasiveness and metastasis.

Candidate Homo sapiens genes, from OCR of the figure and alias matching: NFKB1, IKBKG, AKT3, AKT2, IKBKB, CHUK, AKT1, RHOD
